CDKN1C (cyclin dependent kinase inhibitor 1C)
Homo sapiens, CollecTRI2

Regulator class: candidate transcription cofactor
Content: signed links from curated resources and from text mining of abstracts (ExTRI2); counts in brackets are statements of an increase or a decrease

Activated targets (18):
- AKT1 (AKT serine/threonine kinase 1): ExTRI2; PMID 30178471
- CASP14 (caspase 14): ExTRI2; PMID 15537824
- CDKN2A (cyclin dependent kinase inhibitor 2A): ExTRI2 (2 up, 0 down); PMID 19822429, 22705236
- CDKN2B (cyclin dependent kinase inhibitor 2B): ExTRI2; PMID 16943770
- CORO1A (coronin 1A): ExTRI2; PMID 25005473
- ERVFRD-1 (endogenous retrovirus group FRD member 1, envelope): ExTRI2 (2 up, 0 down); PMID 33360007
- FHL2 (four and a half LIM domains 2): ExTRI2 (2 up, 0 down); PMID 32346031
- LIMK1 (LIM domain kinase 1): ExTRI2; PMID 19734939, 22002319, 22592318
- MAPK14 (mitogen-activated protein kinase 14): ExTRI2; PMID 30378143
- MTOR (mechanistic target of rapamycin kinase): ExTRI2; PMID 30178471
- MYOD1 (myogenic differentiation 1): ExTRI2 (5 up, 0 down); PMID 10764802, 10523650
- PMAIP1 (phorbol-12-myristate-13-acetate-induced protein 1): ExTRI2 (2 up, 0 down); PMID 31048689, 35582726
- PRDM16 (PR/SET domain 16): ExTRI2; PMID 26963625
- RELA (RELA proto-oncogene, NF-kB subunit): ExTRI2; PMID 30378143
- RELB (RELB proto-oncogene, NF-kB subunit): ExTRI2; PMID 30378143
- SOX9 (SRY-box transcription factor 9): ExTRI2; PMID 22492305
- SPI1 (Spi-1 proto-oncogene): ExTRI2; PMID 20877475
- TP53 (tumor protein p53): ExTRI2 (3 up, 1 down); PMID 34976070, 31059007, 19822429

Repressed targets (28):
- APAF1 (apoptotic peptidase activating factor 1): ExTRI2; PMID 12553041
- ASCL1 (achaete-scute family bHLH transcription factor 1): ExTRI2 (0 up, 2 down); PMID 19590511
- ASCL2 (achaete-scute family bHLH transcription factor 2): ExTRI2 (0 up, 2 down); PMID 37327110, 11528397
- BAX (BCL2 associated X, apoptosis regulator): ExTRI2; PMID 31059007
- BECN1 (beclin 1): ExTRI2; PMID 30178471
- CASP3 (caspase 3): ExTRI2; PMID 31059007
- CCNA2 (cyclin A2): ExTRI2 (0 up, 4 down); PMID 10886558, 9632724, 7729683, 15294951
- CCND1 (cyclin D1): ExTRI2 (0 up, 2 down); PMID 22002319, 22705236, 30014245
- CCND2 (cyclin D2): ExTRI2; PMID 7729683
- CDK1 (cyclin dependent kinase 1): ExTRI2 (0 up, 5 down); PMID 7729683, 19490616, 18981479
- CDK2 (cyclin dependent kinase 2): ExTRI2 (0 up, 4 down); PMID 9632724, 22002319, 7729683
- CDK4 (cyclin dependent kinase 4): ExTRI2 (0 up, 2 down); PMID 15821902, 9632724, 7729683
- CHRD (chordin): ExTRI2; PMID 22874918
- CNP (2',3'-cyclic nucleotide 3' phosphodiesterase): ExTRI2; PMID 28940767
- DCTN6 (dynactin subunit 6): ExTRI2; PMID 21885020
- FOS (Fos proto-oncogene, AP-1 transcription factor subunit): ExTRI2; PMID 32318583
- GFAP (glial fibrillary acidic protein): ExTRI2; PMID 28940767
- IGF1 (insulin like growth factor 1): ExTRI2 (0 up, 2 down); PMID 17517131
- JUN (Jun proto-oncogene, AP-1 transcription factor subunit): ExTRI2 (2 up, 1 down); PMID 33928088
- KCNQ1OT1 (KCNQ1 opposite strand/antisense transcript 1): ExTRI2; PMID 27611768
- MAP1LC3B (microtubule associated protein 1 light chain 3 beta): ExTRI2; PMID 30178471
- MAPK8 (mitogen-activated protein kinase 8): ExTRI2 (0 up, 2 down); PMID 12963725, 31059007
- MAPK9 (mitogen-activated protein kinase 9): ExTRI2; PMID 12963725
- NANOG (Nanog homeobox): ExTRI2; PMID 34976070
- POU5F1 (POU class 5 homeobox 1): ExTRI2; PMID 34976070
- RHOA (ras homolog family member A): ExTRI2; PMID 23842948
- SOX2 (SRY-box transcription factor 2): ExTRI2; PMID 34976070
- VEGFA (vascular endothelial growth factor A): ExTRI2 (0 up, 4 down); PMID 12482580, 16052402

Targets with no sign in the literature, given a positive sign by the database's default rules (8):
- PCNA (proliferating cell nuclear antigen): ExTRI2; PMID 12553041
- RB1 (RB transcriptional corepressor 1): ExTRI2; PMID 20041224, 20551090
- BAK1 (BCL2 antagonist/killer 1): ExTRI2; PMID 11454518
- CDKN1A (cyclin dependent kinase inhibitor 1A): ExTRI2; PMID 11454518
- TUBA1B (tubulin alpha 1b): ExTRI2; PMID 17530867
- MYOG (myogenin): ExTRI2; PMID 9925645
- IGF2 (insulin like growth factor 2): ExTRI2; PMID 10862080, 11528397
- KCNQ1 (potassium voltage-gated channel subfamily Q member 1): ExTRI2; PMID 23139357, 11528397
